Pathway figure: Different adaptive patterns of wheat with different drought tolerance under drought stresses and rehydration revealed by integrated metabolomic and transcriptomic analysis
Paper: Different adaptive patterns of wheat with different drought tolerance under drought stresses and rehydration revealed by integrated metabolomic and transcriptomic analysis. Liangjie Lv, et al. Front Plant Sci. 2022;13:1008624. PMC9608176, F6

Caption: General anthocyanidin synthesis pathway and expression profile of DEGs involved in the pathway. Gene expression is normalized using FPKM and represents the means of three biological replicates. Expression values are presented as FPKM normalized log10-transformed counts. The color represents relative gene expression levels. While the horizontal direction shows the sample names, the vertical direction shows the names of genes involved in osmotic regulation. CHS, chalcone synthase; CHI, chalcone isomerase, F3H, flavanone 3-hydroxylase; FNS, flavone synthase; FLS, flavonol synthase; DFR, dihydroflavonol-4-reductase.
